A lipid-related gene of Homo sapiens (LIPID MAPS Proteome Database).

EC Number: 1.1.-.-
Summary: This gene encodes a member of the short-chain dehydrogenases/reductases (SDR) family. The encoded enzyme contains a conserved catalytic domain and likely functions as an oxidoreductase. Multiple alternatively spliced variants, encoding the same protein, have been identified. [provided by RefSeq, Nov 2008]
Similarity: Belongs to the short-chain dehydrogenases/reductases (SDR) family.
Tissue Specificity: Detected in heart and liver, and at low levels in skeletal muscle, kidney and pancreas.
GO function: oxidoreductase activity (IEA)
GO component: endoplasmic reticulum (IDA); mitochondrial inner membrane (IEA)
Domains: Glucose/ribitol dehydrogenase; NAD(P)-binding domain; Short-chain dehydrogenase/reductase SDR

The entry described above is DHRS1, dehydrogenase/reductase (SDR family) member 1 (Homo sapiens).